a cis-delta11-C30:1-[acp] (cpd28444) in ModelSEED biochemistry

formula C44H82N3O9PR2S, charge 0; SMILES *[NH2+][C@@H](COP(=O)([O-])OCC(C)(C)[C@@H](O)C(=O)NCCC(=O)NCCSC(=O)CCCCCCCCC/C=C\CCCCCCCCCCCCCCCCCC)C(*)=O

Synonyms: cis-delta11-melissoyl-ACPs

MetaCyc cis-delta11-melissoyl-ACPs

Formed in:
- NADH + H+ + a trans-delta2-cis-delta11-C30:2-[acp] <=> NAD + a cis-delta11-C30:1-[acp] (rxn26589, EC 1.3.1.10)
Consumed in:
- Malonyl-acyl-carrierprotein- + a cis-delta11-C30:1-[acp] <=> CO2 + Holo-ACP-Synthases + a cis-delta13-3-oxo-C32:1-[acp] (rxn26593, EC 2.3.1.41)
- Malonyl-acyl-carrierprotein- + a cis-delta11-C30:1-[acp] <=> CO2 + ACP + a cis-delta13-3-oxo-C32:1-[acp] (rxn42615)